CTBP1-AS (Homo sapiens): relations recorded in Comparative Toxicogenomics Database

CTBP1-AS is affected by 17beta-hydroxy-5alpha-androstan-3-one [PMID 29581250]; sodium arsenite [PMID 34032870].